MNXR194901: thymidine kinase

Reaction: HSV-1 TK (MNXM1137266) + thymidine (MNXM420) = Enzyme-ligand complex (MNXM162296)
Not balanced or not checked.
EC numbers: 2.7.1.21 (thymidine kinase)

The same reaction in each source database:
- SABIO-RK 15459: Thymidine + HSV-1 TK = Enzyme-ligand complex
